Ubiquitination-dependent control of sexual differentiation in fission yeast
Ubiquitination-dependent control of sexual differentiation in fission yeast. Fabrizio Simonetti, et al. eLife. 2017;6:e28046. PMC5614563, F7

Shown is the regulatory circuit whereby Mmi1 recruits Mot2, likely in the context of Ccr4-Not, to ubiquitinate its own inhibitor Mei2. The E3 ubiquitin ligase Ubr1 is involved in the constitutive pathway of Mei2 turnover. Both Mot2 and Ubr1 contribute to maintain low levels of Mei2, thereby preserving the activity of Mmi1 and sustaining meiotic mRNAs suppression in vegetative cells.
